Category: Lungs
Organism: Homo sapiens
Source: PanglaoDB, organ

Members (171):
- ABCA3, ABCD3, ADGRF5, ADH7, AGER, AGR2, AHR, AKAP5, ALDH1A1, APPL2, AQP1, AQP3, AQP5, ASCL3, ATP5MK, BPIFA1, CARM1, CCDC17, CCDC181, CCDC39, CCL3, CCN2, CD36, CDH1, CEACAM1, CEBPA, CFTR, CIMAP1B, CLCNKB, CLDN18, CLEC7A, CLIC5, COL4A3, COL4A4, CRLF1, CSF2RB, CTNND1, CTSE, CXCL2, CXCR2, CYP2E1, CYP2S1, CYP4B1, DDX3Y, DMBT1, DRC12, DUSP4, EGFL6, EMP2, ERN1
- ETV5, FAM161A, FAM177A1, FOXI1, FOXJ1, FOXM1, FOXN4, FSTL3, FXYD3, G0S2, GAL, GALNT5, GALNT6, GDA, GGH, GNGT2, GOLPH3, GP2, GPNMB, GPRC5A, GRAMD2A, GRK2, HOPX, ICAM1, IGFBP6, IL1B, INMT, IRX1, ITGAX, KCNMA1, KLHDC4, KRT7, LAMP3, LEPR, LIPF, LPCAT1, LRG1, LRRC23, LTF, MARCO, MCEMP1, MEX3B, MMP11, MMP28, MPP1, MRC1, MSLN, MUC1, MUC16, MUC20
- MUC4, MUC5AC, MUC5B, NAPSA, NKX2-1, NR1D1, NR2F6, NRN1, O35744, O55186, OLR1, P08074, P12791, P17897, P2RX7, P33267, P54615, P62810, PDPN, PGC, PIGR, PLET1, PPBP, PPP1R14C, PXDC1, Q64444, Q8BTE6, Q8VCT4, Q920G3, Q9WU67, Q9WVL7, QSOX1, RAB3D, RADIL, RTKN2, RUNX3, S100A4, S100G, SCD, SCGB1A1, SCGB3A1, SCGB3A2, SCNN1A, SCNN1B, SCNN1G, SDC1, SEC14L3, SEC23B, SEMA3B, SEMA3E
- SFTA2, SFTPA1, SFTPB, SFTPC, SFTPD, SLC12A2, SLC34A2, SLC9A4, SLC9A7, SMARCA1, SOAT1, SPDEF, SYT2, TFCP2L1, TFF2, TLR2, TMEM212, TNFAIP2, TRIM25, TUBB4B, VEGFA